Kinetic measurements of one enzymatic reaction
Escherichia coli: protein-Npi-phosphohistidine---trehalose phosphotransferase (EC 2.7.1.201), treB (P36672). Source: Trehalose transport and metabolism in Escherichia coli (PMID 2160944).
  - forward direction; 22 °C; Km(alpha,alpha-Trehalose) 1.6e-05 M, concentration(alpha,alpha-Trehalose) 4.5e-08 M

Reaction: alpha,alpha-Trehalose + Protein N-phosphohistidine <-> Protein histidine + Trehalose 6-phosphate (SABIO-RK)